References for The Ephemerovirus Viroporin (EVVP) Family (TC 1.A.95)

Blasdell, K.R., S.G. Widen, S.M. Diviney, C. Firth, T.G. Wood, H. Guzman, E.C. Holmes, R.B. Tesh, N. Vasilakis, and P.J. Walker. (2014). Koolpinyah and Yata viruses: two newly recognised ephemeroviruses from tropical regions of Australia and Africa. Vet Microbiol 174: 547-553.
Joubert, D.A., K.R. Blasdell, M.D. Audsley, L. Trinidad, P. Monaghan, K.A. Dave, K.G. Lieu, R. Amos-Ritchie, D.A. Jans, G.W. Moseley, J.J. Gorman, and P.J. Walker. (2014). Bovine ephemeral fever rhabdovirus α1 protein has viroporin-like properties and binds importin β1 and importin 7. J. Virol. 88: 1591-1603.